Salivary secretion - Homo sapiens (human)
KEGG pathway hsa04970
Organism: Homo sapiens (human) (Eukaryotes > Animals > Mammals > Primates)
Class: Organismal Systems > Digestive system

Saliva has manifold functions in maintaining the integrity of the oral tissues, in protecting teeth from caries, in the tasting and ingestion of food, in speech and in the tolerance of tenures, for example. Salivary secretion occurs in response to stimulation by neurotransmitters released from autonomic nerve endings. There are two secretory pathways: protein exocytosis and fluid secretion. Sympathetic stimulation leads to the activation of adenylate cyclase and accumulation of intracellular cAMP. The elevation of cAMP causes the secretion of proteins such as amylase and mucin. In contrast, parasympathetic stimulation activates phospholipase C and causes the elevation of intracellular Ca2+, which leads to fluid secretion; that is, water and ion transport. Ca2+ also induces amylase secretion, but the amount is smaller than that induced by cAMP.

Interactions and regulation
  L-Noradrenaline activates ADRB1/ADRB2/ADRB3 and ADRA1D/ADRA1B/ADRA1A.
  ADRB1/ADRB2/ADRB3 activates GNAS.
  GNAS activates ADCY1 group (ADCY1, ADCY2, ADCY3, ADCY5, ADCY6, ADCY7, ADCY8, ADCY9, ADCY4).
  ADCY1 group activates 3',5'-Cyclic AMP.
  3',5'-Cyclic AMP activates PRKACA/PRKACB/PRKACG.
  PRKACA/PRKACB/PRKACG acts indirectly on VAMP2.
  ADRA1D/ADRA1B/ADRA1A activates GNAQ.
  GNAQ activates PLCB1 group (PLCB1, PLCB2, PLCB3, PLCB4).
  PLCB1 group activates Diacylglycerol and D-myo-Inositol 1,4,5-trisphosphate.
  Diacylglycerol activates PRKCA/PRKCB/PRKCG.
  D-myo-Inositol 1,4,5-trisphosphate activates ITPR1/ITPR2/ITPR3.
  Acetylcholine activates CHRM3.
  CHRM3 activates GNAQ.
  Calcium cation activates CALML6 group (CALML6, CALML5, CALM1, CALM2, CALM3, CALML3, CALML4).
  Calcium cation acts indirectly on KCNN4, KCNMA1, BEST2 and AQP5.
  CALML6 group activates NOS1.
  NOS1 activates Nitric oxide.
  Nitric oxide activates GUCY1A2/GUCY1A1/GUCY1B1.
  GUCY1A2/GUCY1A1/GUCY1B1 activates 3',5'-Cyclic GMP.
  3',5'-Cyclic GMP activates PRKG1/PRKG2.
  PRKG1/PRKG2 activates BST1/CD38.
  BST1/CD38 activates Cyclic ADP-ribose.
  Cyclic ADP-ribose activates RYR3.
  AQP5 changes state to AQP5.

Genes
  ADCY1 (107): adenylate cyclase 1 [K08041; EC 4.6.1.1]
  ADCY2 (108): adenylate cyclase 2 [K08042; EC 4.6.1.1]
  ADCY3 (109): adenylate cyclase 3 [K08043; EC 4.6.1.1]
  ADCY5 (111): adenylate cyclase 5 [K08045; EC 4.6.1.1]
  ADCY6 (112): adenylate cyclase 6 [K08046; EC 4.6.1.1]
  ADCY7 (113): adenylate cyclase 7 [K08047; EC 4.6.1.1]
  CHRM3 (1131): cholinergic receptor muscarinic 3 [K04131]
  ADCY8 (114): adenylate cyclase 8 [K08048; EC 4.6.1.1]
  ADCY9 (115): adenylate cyclase 9 [K08049; EC 4.6.1.1]
  ADRA1D (146): adrenoceptor alpha 1D [K04137]
  CST1 (1469): cystatin SN [K13897]
  ADRA1B (147): adrenoceptor alpha 1B [K04136]
  CST2 (1470): cystatin SA [K13898]
  CST3 (1471): cystatin C [K13899]
  CST4 (1472): cystatin S [K13900]
  CST5 (1473): cystatin D [K13901]
  ADRA1A (148): adrenoceptor alpha 1A [K04135]
  ADRB1 (153): adrenoceptor beta 1 [K04141]
  ADRB2 (154): adrenoceptor beta 2 [K04142]
  ADRB3 (155): adrenoceptor beta 3 [K04143]
  CALML6 (163688): calmodulin like 6 [K02183]
  DMBT1 (1755): deleted in malignant brain tumors 1 [K13912]
  ADCY4 (196883): adenylate cyclase 4 [K08044; EC 4.6.1.1]
  PLCB1 (23236): phospholipase C beta 1 [K05858; EC 3.1.4.11]
  ATP1B4 (23439): ATPase Na+/K+ transporting family member beta 4 [K01540]
  AMY1A (276): amylase alpha 1A [K01176; EC 3.2.1.1]
  AMY1B (277): amylase alpha 1B [K01176; EC 3.2.1.1]
  GNAQ (2776): G protein subunit alpha q [K04634]
  GNAS (2778): GNAS complex locus [K04632]
  AMY1C (278): amylase alpha 1C [K01176; EC 3.2.1.1]
  AMY2A (279): amylase alpha 2A [K01176; EC 3.2.1.1]
  AMY2B (280): amylase alpha 2B [K01176; EC 3.2.1.1]
  GUCY1A2 (2977): guanylate cyclase 1 soluble subunit alpha 2 [K12318; EC 4.6.1.2]
  GUCY1A1 (2982): guanylate cyclase 1 soluble subunit alpha 1 [K12318; EC 4.6.1.2]
  GUCY1B1 (2983): guanylate cyclase 1 soluble subunit beta 1 [K12319; EC 4.6.1.2]
  HTN1 (3346): histatin 1 [K13913]
  HTN3 (3347): histatin 3 [K13913]
  AQP5 (362): aquaporin 5 [K09867]
  ITPR1 (3708): inositol 1,4,5-trisphosphate receptor type 1 [K04958]
  ITPR2 (3709): inositol 1,4,5-trisphosphate receptor type 2 [K04959]
  ITPR3 (3710): inositol 1,4,5-trisphosphate receptor type 3 [K04960]
  KCNMA1 (3778): potassium calcium-activated channel subfamily M alpha 1 [K04936]
  KCNN4 (3783): potassium calcium-activated channel subfamily N member 4 [K04945]
  LPO (4025): lactoperoxidase [K12550; EC 1.11.1.7]
  LYZ (4069): lysozyme [K13915; EC 3.2.1.17]
  MUC5AC (4586): mucin 5AC, oligomeric mucus/gel-forming [K13908]
  MUC7 (4589): mucin 7, secreted [K13909]
  ATP1A1 (476): ATPase Na+/K+ transporting subunit alpha 1 [K01539; EC 7.2.2.13]
  ATP1A2 (477): ATPase Na+/K+ transporting subunit alpha 2 [K01539; EC 7.2.2.13]
  ATP1A3 (478): ATPase Na+/K+ transporting subunit alpha 3 [K01539; EC 7.2.2.13]
  ATP1A4 (480): ATPase Na+/K+ transporting subunit alpha 4 [K01539; EC 7.2.2.13]
  ATP1B1 (481): ATPase Na+/K+ transporting subunit beta 1 [K01540]
  ATP1B2 (482): ATPase Na+/K+ transporting subunit beta 2 [K01540]
  ATP1B3 (483): ATPase Na+/K+ transporting subunit beta 3 [K01540]
  NOS1 (4842): nitric oxide synthase 1 [K13240; EC 1.14.13.39]
  FXYD2 (486): FXYD domain containing ion transport regulator 2 [K01538]
  ATP2B1 (490): ATPase plasma membrane Ca2+ transporting 1 [K05850; EC 7.2.2.10]
  ATP2B2 (491): ATPase plasma membrane Ca2+ transporting 2 [K05850; EC 7.2.2.10]
  ATP2B3 (492): ATPase plasma membrane Ca2+ transporting 3 [K05850; EC 7.2.2.10]
  ATP2B4 (493): ATPase plasma membrane Ca2+ transporting 4 [K05850; EC 7.2.2.10]
  CALML5 (51806): calmodulin like 5 [K02183]
  PLCB2 (5330): phospholipase C beta 2 [K05858; EC 3.1.4.11]
  PLCB3 (5331): phospholipase C beta 3 [K05858; EC 3.1.4.11]
  PLCB4 (5332): phospholipase C beta 4 [K05858; EC 3.1.4.11]
  BEST2 (54831): bestrophin 2 [K13879]
  PRB1 (5542): proline rich protein BstNI subfamily 1 [K13911]
  TRPV6 (55503): transient receptor potential cation channel subfamily V member 6 [K04975]
  PRH1 (5554): proline rich protein HaeIII subfamily 1 [K13910]
  PRH2 (5555): proline rich protein HaeIII subfamily 2 [K13910]
  PRKACA (5566): protein kinase cAMP-activated catalytic subunit alpha [K04345; EC 2.7.11.11]
  PRKACB (5567): protein kinase cAMP-activated catalytic subunit beta [K04345; EC 2.7.11.11]
  PRKACG (5568): protein kinase cAMP-activated catalytic subunit gamma [K04345; EC 2.7.11.11]
  PRKCA (5578): protein kinase C alpha [K02677; EC 2.7.11.13]
  PRKCB (5579): protein kinase C beta [K02677, K19662; EC 2.7.11.13, 2.7.11.13]
  PRKCG (5582): protein kinase C gamma [K02677, K19663; EC 2.7.11.13, 2.7.11.13]
  PRKG1 (5592): protein kinase cGMP-dependent 1 [K07376; EC 2.7.11.12]
  PRKG2 (5593): protein kinase cGMP-dependent 2 [K07376, K19477; EC 2.7.11.12, 2.7.11.12]
  RYR3 (6263): ryanodine receptor 3 [K04963]
  SLC4A2 (6522): solute carrier family 4 member 2 [K13855]
  PRB2 (653247): proline rich protein BstNI subfamily 2 [K13911]
  SLC9A1 (6548): solute carrier family 9 member A1 [K05742]
  SLC12A2 (6558): solute carrier family 12 member 2 [K10951]
  STATH (6779): statherin [K13914]
  BST1 (683): bone marrow stromal cell antigen 1 [K01242, K18152; EC 3.2.2.6, 2.4.99.20, 3.2.2.6, 2.4.99.20]
  VAMP2 (6844): vesicle associated membrane protein 2 [K13504]
  MUC5B (727897): mucin 5B, oligomeric mucus/gel-forming [K13908]
  CALM1 (801): calmodulin 1 [K02183]
  CALM2 (805): calmodulin 2 [K02183]
  CALM3 (808): calmodulin 3 [K02183]
  CALML3 (810): calmodulin like 3 [K02183]
  CAMP (820): cathelicidin antimicrobial peptide [K13916]
  CALML4 (91860): calmodulin like 4 [K02183]
  CD38 (952): CD38 molecule [K01242; EC 3.2.2.6, 2.4.99.20]

Compounds on the reference map, across all species
H2O; CO2; Calcium cation; H+; Diacylglycerol; Potassium cation; HCO3-; Nitric oxide; L-Noradrenaline; 3',5'-Cyclic AMP; Cl-; 3',5'-Cyclic GMP; D-myo-Inositol 1,4,5-trisphosphate; Sodium cation; Carbonic acid; Acetylcholine; Cyclic ADP-ribose

Drugs
  Epinephrine (USP/INN); Ephedrine (USP); Hyoscyamine (USP); Tropicamide (JP18/USP/INN); Pilocarpine (JAN/USP); Guanadrel sulfate (USAN); Cevimeline hydrochloride (USAN); Dicyclomine hydrochloride (JAN/USP); Hyoscyamine sulfate (USP); Naphazoline hydrochloride (JP18/USP); Epinephrine hydrochloride (JAN); Acetylcholine chloride (JP18/USP/INN); Piperidolate hydrochloride (JAN); Midodrine hydrochloride (JAN/USP); Azosemide (JP18/USAN/INN); Ephedrine hydrochloride (JP18/USP); Bunitrolol hydrochloride (JAN); Butropium bromide (JP18/INN); Bufetolol hydrochloride (JP18); Valethamate bromide (JAN); Hyoscyamine methylbromide (JAN); Naftopidil (JP18/INN); Bunazosin hydrochloride (JP18); L-Methylephedrine hydrochloride (JAN); Aclatonium napadisilate (JAN); dl-Methylephedrine hydrochloride (JP18); Pilocarpine hydrochloride (JP18/USP); Primidolol (USAN/INN); Timepidium bromide hydrate (JP18); Denopamine (JAN/INN); Alprenoxime hydrochloride (USAN); Butopamine (USAN/INN); Dobutamine lactobionate (USAN); Dobutamine tartrate (USAN); Ephedrine sulfate (USP); Esoxybutynin chloride (USAN); Hyoscyamine hydrobromide (USP); Methacholine chloride (JAN/USP/INN); Pamatolol sulfate (USAN); Pilocarpine nitrate (USP); Diphemanil metilsulfate (INN); Atropine oxide (INN); Bunazosin (INN); Cevimeline (INN); Dicycloverine (INN); Methylephedrine (BAN); Midodrine (INN); Pilocarpine borate; Piperidolate (INN); Tiemonium methylsulfate; dl-Methylephedrine saccharinate (JAN)

Related pathways
  Calcium signaling pathway; Tight junction; Carbohydrate digestion and absorption

References
  Ishikawa Y et al. Water channels and zymogen granules in salivary glands. J Pharmacol Sci 100:495-512 (2006) doi:10.1254/jphs.CRJ06007X
  Ishikawa Y et al. Aquaporin-5 water channel in lipid rafts of rat parotid glands. Biochim Biophys Acta 1758:1053-60 (2006) doi:10.1016/j.bbamem.2006.03.026
  Ambudkar IS. Regulation of calcium in salivary gland secretion. Crit Rev Oral Biol Med 11:4-25 (2000) doi:10.1177/10454411000110010301
  Ishikawa Y and Ishida H. Aquaporin water channel in salivary glands. Jpn J Pharmacol 83:95-101 (2000) doi:10.1254/jjp.83.95
  Baum BJ. Principles of saliva secretion. Ann N Y Acad Sci 694:17-23 (1993) PMID:8105741
  Fujita-Yoshigaki J. Divergence and convergence in regulated exocytosis: the characteristics of cAMP-dependent enzyme secretion of parotid salivary acinar cells. Cell Signal 10:371-5 (1998) PMID:9720759
  Heitzmann D and Warth R. Physiology and pathophysiology of potassium channels in gastrointestinal epithelia. Physiol Rev 88:1119-82 (2008) doi:10.1152/physrev.00020.2007
  Proctor GB and Carpenter GH. Regulation of salivary gland function by autonomic nerves. Auton Neurosci 133:3-18 (2007) doi:10.1016/j.autneu.2006.10.006
  Turner RJ and Sugiya H. Understanding salivary fluid and protein secretion. Oral Dis 8:3-11 (2002) doi:10.1034/j.1601-0825.2002.10815.x
  Van Nieuw Amerongen A et al. Salivary proteins: protective and diagnostic value in cariology? Caries Res 38:247-53 (2004) doi:10.1159/000077762
  Nakamoto T et al. Functional and molecular characterization of the fluid secretion mechanism in human parotid acinar cells. Am J Physiol Regul Integr Comp Physiol 292:R2380-90 (2007) doi:10.1152/ajpregu.00591.2006
  Melvin JE et al. Regulation of fluid and electrolyte secretion in salivary gland acinar cells. Annu Rev Physiol 67:445-69 (2005) doi:10.1146/annurev.physiol.67.041703.084745
  Catalan MA et al. The salivary gland fluid secretion mechanism. J Med Invest 56 Suppl:192-6 (2009) doi:10.2152/jmi.56.192
